# Phosphate regulon sensor protein phoR (phoR, PA5361)

Organism: Pseudomonas aeruginosa PAO1
Location: Cell inner membrane; Multi-pass membrane protein
General function: Signal transduction mechanisms
Specific function: Member of the two-component regulatory system phoR/phoB involved in the phosphate regulon genes expression. PhoR may function as a membrane-associated protein kinase that phosphorylates phoB in response to environmental signals

## Reactions
Adenosine triphosphate + protein L-histidine => ADP + protein N-phospho-L-histidine

## Metabolites
Adenosine triphosphate; ADP

## Gene Ontology
Component: cell part; integral to membrane; intrinsic to membrane; membrane; membrane part
Function: adenyl nucleotide binding; adenyl ribonucleotide binding; ATP binding; binding; catalytic activity; kinase activity; molecular transducer activity; nucleoside binding; protein binding; protein histidine kinase activity; protein kinase activity; purine nucleoside binding; signal transducer activity; transferase activity; transferase activity, transferring phosphorus-containing groups; two-component sensor activity
Process: biological regulation; cellular metabolic process; metabolic process; peptidyl-histidine phosphorylation; phosphate metabolic process; phosphorus metabolic process; phosphorylation; protein amino acid phosphorylation; regulation of biological process; regulation of cellular process; regulation of gene expression; regulation of macromolecule metabolic process; regulation of metabolic process; regulation of transcription; regulation of transcription, DNA-dependent; signal transduction; signal transmission; signaling process; two-component signal transduction system (phosphorelay)